# OPC4-CoA
KEGG compound C16335

[Properties]
Formula: C35H56N7O18P3S
Exact mass: 987.2615
Mol weight: 987.84

[Reactions]
OPC4-CoA + Acetyl-CoA <=> CoA + 3-Oxo-OPC6-CoA (R07895, EC 2.3.1.16)
OPC4-CoA + FAD <=> trans-2-Enoyl-OPC4-CoA + FADH2 (R07896, EC 1.3.3.6)

[Pathways]
alpha-Linolenic acid metabolism (map00592)
Metabolic pathways (map01100)
Biosynthesis of secondary metabolites (map01110)

[Modules]
Jasmonic acid biosynthesis (M00113)

[Cross-references]
PubChem: 47205643
ChEBI: 80456
J-GLOBAL: J2.802.272G
